JW74 compound
Homo sapiens, Comparative Toxicogenomics Database, MeSH C000593016

JW74 compound results in decreased expression of protein:
- CCND1, MYC (PMID 31303961)

JW74 compound results in decreased activity of protein:
- MMP2 (PMID 31303961)

Effects on cell and tissue processes:
- JW74 compound inhibits the reaction [Paraquat results in increased cell death], in Neurons, Cell Line, Tumor (PMID 30205152)
